Pathway figure: Spatial alterations of De Novo purine biosynthetic enzymes by Akt-independent PDK1 signaling pathways.
Paper: Spatial alterations of De Novo purine biosynthetic enzymes by Akt-independent PDK1 signaling pathways. Danielle L. Schmitt, et al. PLoS One. 2018;13(4):e0195989. PMC5905998, F1
Automatic matches of the figure's words to Homo sapiens gene names (unchecked): PPAT, PDK1, MTOR, PAICS, ASL, ATIC

Caption: (A) Biosynthesis of inosine monophosphate (IMP) from phosphoribosyl pyrophosphate (PRPP) is catalyzed by six enzymes and their assemblies. A 3-enzyme core assembly (blue box) catalyzes the first half of the pathway while the purinosome (red box) regulates the entire pathway. (B) 3-Phosphoinositide-dependent protein kinase 1 (PDK1) is recruited to the plasma membrane upon activation of phosphoinositide 3-kinase (PI3K). Subsequently, PI3K and PDK1 activate Akt for various signaling cascades, including the mammalian target of rapamycin (mTOR). Alternatively, cytoplasmic PDK1 phosphorylates several kinases, including protein kinase C (PKC) and p70 ribosomal protein S6 kinase (S6K), in an Akt-independent manner. Pharmacological inhibitors used in this work are also indicated.
